Organism: Babesia bovis T2Bo
Source: Library of Apicomplexan Metabolic Pathways (LAMP)

Enzymes:
- Glycine dehydrogenase; EC Number: 1.4.4.2; Gene id: Missing in annotation
- Dihydrolipoyl dehydrogenase; EC Number: 1.8.1.4; Gene id: BBOV_IV007190
- Serine hydroxymethyltransferase; EC Number: 2.1.2.1; Gene id: BBOV_IV005840
- Aminomethyltransferase; EC Number: 2.1.2.10; Gene id: BBOV_I001650
- Aminomethyltransferase; EC Number: 2.1.2.10; Gene id: BBOV_I003630
- Serine-tRNA ligase; EC Number: 6.1.1.11; Gene id: BBOV_IV001340
- Serine-tRNA ligase; EC Number: 6.1.1.11; Gene id: BBOV_IV007240
- Glycine-tRNA ligase; EC Number: 6.1.1.14; Gene id: BBOV_I003770
- other listed genes: BBOV_II002490, BBOV_III008790, BBOV_IV011060
- other listed genes: BBOV_V000530
- other listed genes: BBOV_II001450, BBOV_III002810, BBOV_IV007540
- other listed genes: BBOV_IV007550, BBOV_V000250, BBOV_V000500

This is the pathway Glycine and serine metabolism

Coccidians such as Toxoplasma gondii and Neospora caninum possess the ability to synthesise glycine, serine and cysteine, whereas Plasmodium, Cryptosporidium and Piroplasma can only synthesise glycine de novo and salvage serine and cysteine from hosts [1]. Piroplasma possess the glycine cleavage system present in Toxoplasma, Neospora and Plasmodium species and absent in Cryptosporidium species.
List of genes annotated as tRNA-Gly in B. bovis genome
List of genes annotated as tRNA-Ser in B. bovis genome

Sources and fates of metabolites:
- substrate Tetrahydrofolate, from Recycling of folate
- product 5,10-methylene tetrahydrofolate, used in Recycling of folate
